# ZNF570
Organism: Homo sapiens
Identifier: Q96NI8
Protein name: Zinc finger protein 570

Regulation collected from pathway and interaction resources:
E2F4 (Transcription factor E2F4) regulates transcription of ZNF570 [HTRIdb; PMID 17531812]

Intercellular roles and location: intracellular